Pathway figure: Instrumental Variable Estimation of the Causal Effect of Plasma 25-Hydroxy-Vitamin D on Colorectal Cancer Risk: A Mendelian Randomization Analysis
Paper: Instrumental Variable Estimation of the Causal Effect of Plasma 25-Hydroxy-Vitamin D on Colorectal Cancer Risk: A Mendelian Randomization Analysis. Evropi Theodoratou, et al. PLoS One. 2012;7(6):e37662. PMC3368918, F1
Automatic matches of the figure's words to Homo sapiens gene names (unchecked): DHCR7, CYP2R1, CYP27B1, VDR, CYP27A1, CYP24A1, GC

Caption: . Vitamin D metabolic pathway.
